lactacystin
organism not stated, Comparative Toxicogenomics Database, MeSH C067713

Effects on cell and tissue processes:
- lactacystin results in decreased proteasomal protein catabolic process (PMID 23134680)
